ATP2A3: pathway-derived functional interactions
Reactome functional interaction network. Organism: Homo sapiens.

- ATP2A3 acts on [activation] NOTCH1.
- ATP2A3 acts on and is inhibited (-) by [activation, inhibition] SEL1L.
- ATP2A3 is acted on by [activation] CAMK2A, CAMK2B, CAMK2D, CAMK2G, SRI.
- ATP2A3 is acted on by [expression control] ETS1, TFAP2A.
- ATP2A3 is functionally linked, without direction, to [activation, inhibition] PLN.
- ATP2A3 is functionally linked, without direction, to [same reaction] CALM3, RAB6A.
- ATP2A3 is inhibited by (-) [inhibition] SLN.